2-azido-3-iodo-7,8-dibromodibenzo-1,4-dioxin
Mus musculus, Comparative Toxicogenomics Database, MeSH C054916

2-azido-3-iodo-7,8-dibromodibenzo-1,4-dioxin binds to protein:
- Ahr (PMID 15213304)

Interactions in context:
- M50354 inhibits the reaction [2-azido-3-iodo-7,8-dibromodibenzo-1,4-dioxin binds to AHR protein] (PMID 18179178)
- M 50367 inhibits the reaction [2-azido-3-iodo-7,8-dibromodibenzo-1,4-dioxin binds to AHR protein] (PMID 18179178)
